Regulon: RutR regulon
Species: Acinetobacter baumannii AB0057
Database: RegPrecise 3
Biological process: Pyrimidine utilization
Effector: Uracil
Regulator family: TetR
Regulator locus tag: AB57_0065
Regulog: RutR - Moraxellaceae
Regulator type: Transcription factor
Regulation mode: repressor
Size: 1 genes in 1 operons
Method: comparative genomics reconstruction; positions are relative to the first gene's start codon

Regulated operons:
- rutG2. Site: ATTATACCGATCGTTAAAAA at -116 (score 5.3). Genes: rutG2 (AB57_3907): Uracil permease.
